Organism: Homo sapiens
Category: Metabolic

Description:
Metabolites of Etonogestrel are predicted with biotransformer.

Proteins:
Cytochrome P450 3A4 (CYP3A4, P08684)

Compounds and other labels in the diagram:
Etonogestrel; Liver

References:
PMID 35536252, PMID 11181494, PMID 3460094, PMID 3267210

Pathway: Etonogestrel Predicted Metabolism Pathway (SMP0174579)